Organism: Pseudomonas aeruginosa PAO1
Location: Cytoplasmic
General function: regulation of transcription, DNA-templated
Specific function: sequence-specific DNA binding transcription factor activity

Gene Ontology
Function: sequence-specific DNA binding transcription factor activity
Process: regulation of transcription, DNA-templated

Protein: probable transcriptional regulator (PA2056)